# NagQ regulon

Organism: Hahella chejuensis KCTC 2396
Source: RegPrecise 3
Regulator type: Transcription factor
Regulation mode: repressor
Size: 8 genes in 2 operons
Method: comparative genomics reconstruction; positions are relative to the first gene's start codon

Regulated operons:
Operon nagB-nagK-nagA
  Site: TGGTATTAAAAAGGTATT at -77 (score 5.6)
  nagB (HCH_06984): Glucosamine-6-phosphate deaminase (EC 3.5.99.6)
  nagK (HCH_06985): N-acetylglucosamine kinase of eukaryotic type (EC 2.7.1.59)
  nagA (HCH_06986): N-acetylglucosamine-6-phosphate deacetylase (EC 3.5.1.25)
Operon nagT-nagU-nagV-nagW-nagQ
  Site: AATACCTTTTTAATACCA at -233 (score -0.2)
  nagT (HCH_06982): N-Acetyl-D-glucosamine ABC transport system, sugar-binding protein
  nagU (HCH_06981): N-Acetyl-D-glucosamine ABC transport system, permease protein 1
  nagV (HCH_06980): N-Acetyl-D-glucosamine ABC transport system, permease protein 2
  nagW (HCH_06979): N-Acetyl-D-glucosamine ABC transport system, ATP-binding component
  nagQ (HCH_06978): Transcriptional regulator of N-Acetylglucosamine utilization, GntR family

Biological process: N-acetylglucosamine utilization
Effector: N-acetylglucosamine
Regulator family: GntR/Others
Regulator locus tag: HCH_06978
Regulog: NagQ - Oceanospirillales/Alteromonadales
